Chrm4 (MGI:MGI:88399)
Organism: Mus musculus
Type: Gene Ontology causal activity model

Annotated activities:
- Chrm4 has G protein-coupled acetylcholine receptor activity [PMID 7916637]
- Chrm4 acts causally upstream of or within adenylate cyclase-inhibiting G protein-coupled acetylcholine receptor signaling pathway [PMID 7916637]
Other statements:
- Chrm4 (located in membrane) [PMID 7916637]